Cuzd1 (MGI:MGI:1202881)
GO-CAM causal activity model. Organism: Mus musculus.

Other statements:
- Cuzd1 (located in zymogen granule membrane) [direct assay: PMID 12401800]
- Cuzd1 (located in zymogen granule) [direct assay: PMID 12401800]